One subsystem of OptFlux repository model iSR432, a genome-scale metabolic model of an organism that the file does not name: 3 reactions.

- ATP C10H12N5O13P3 + glu-L → ADP C10H12N5O10P2 + L-Glutamate 5-phosphate in the cytosol. glutamate5-kinase (EC 2.7.2.11), no gene assigned.
- L-Glutamate 5-phosphate + H+ + NADPH → L-Glutamate 5-semialdehyde + NADP+ + Phosphate in the cytosol. glutamate-5-semialdehydedehydrogenase (EC 1.2.1.41), no gene assigned.
- L-Glutamate 5-semialdehyde ⇌ 1-Pyrroline-5-carboxylate + H+ + H2O in the cytosol. L-glutamate5-semialdehydedehydratase,reversible, no gene assigned.

Subsystem: proline synthesis